Relations of Homo sapiens CPS1 in Comparative Toxicogenomics Database, through Pathway Commons
Gene-to-gene relations here were derived automatically, often by joining two papers through a shared chemical. They need not mean that one gene acts on the other.

CPS1 catalyses a step that precedes the step catalysed by AGT [PMID 14718356, 17666345]; IFNG [PMID 14718356, 28242320, 34352350]; INS [PMID 14718356, 20960276, 26364587]; MPO [PMID 14718356, 34085520]; NOS3 [PMID 14718356, 20562903]; TNF [PMID 14718356, 32613688].
CPS1 changes the state of BID [PMID 14718356, 15126337]; CASP3 [PMID 10222263, 14718356, 15126337]; CASP7 [PMID 10222263, 14718356]; CCL5 [PMID 13678430, 14718356]; CXCL10 [PMID 13678430, 14718356]; CYCS [PMID 10222263, 10356289, 10358093, 14718356]; GUCY1A1 [PMID 14718356]; GUCY1B1 [PMID 14718356]; HPRT1 [PMID 14718356, 22303861, 28454271]; IDO1 [PMID 14718356, 16834326]; IFNG [PMID 13678430, 14718356]; IL10 [PMID 13678430, 14718356]; IL5 [PMID 13678430, 14718356]; MT1A [PMID 10548558, 14718356]; PARP1 [PMID 10811113, 14718356, 15126337, 16024610]; PTK2 [PMID 9388267, 9706149, 9755104, 10811113, 10828028, 12606818 and 5 more]; TK1 [PMID 14718356, 22303861, 28454271]; TNF [PMID 13678430, 14718356].
CPS1 controls consumption of ethanol [PMID 14718356].
CPS1 controls production of nitric oxide [PMID 14718356].
CPS1 has its state changed by AQP7 [PMID 11972053, 32406909]; AQP9 [PMID 11972053, 19341753, 32406909]; AS3MT [PMID 28537708, 32406909]; CTSL [PMID 23968587, 32406909]; GSTO1 [PMID 16930657, 32406909]; PNP [PMID 12928150, 19248796, 32406909]; SLCO1B1 [PMID 16479312, 32406909].
CPS1 is affected by 17beta-estradiol [PMID 20106945, 32145629]; 2,3,7,8-tetrachlorodibenzodioxine [PMID 19770486, 20106945, 21215274, 26159488, 38013089]; Arsenic [PMID 36861143]; CGP 52608 [PMID 28238834]; Licochalcone B [PMID 33647349]; N-Nitrosopyrrolidine [PMID 32234424]; O-methyleugenol [PMID 32234424]; Rosiglitazone [PMID 25572481]; Zinc deficiency [PMID 16870260]; acrolein [PMID 32699268]; acrylamide [PMID 32763439]; aflatoxin B1 [PMID 20106945, 27153756, 30157460]; all-trans-retinoic acid [PMID 21934132]; alpha-pinene [PMID 32699268]; aristolochic acid A [PMID 33212167]; arsenite(3-) [PMID 32406909]; benzo[a]pyrene [PMID 16269432, 19770486, 20106945, 21632981, 26238291, 32234424]; benzo[a]pyrene diol epoxide I [PMID 26238291]; bisphenol A [PMID 31601247]; bosentan [PMID 29761207]; butanal [PMID 26079696]; cisplatin [PMID 27392435]; cobalt dichloride [PMID 19376846, 24386269]; copper(II) sulfate [PMID 19549813]; coumarin [PMID 35688186].
CPS1 is affected by cyclosporin A [PMID 20106945, 25562108]; dioxygen [PMID 24236059]; doxorubicin [PMID 29803840]; endosulfan [PMID 26159488, 29391264]; entinostat [PMID 27188386]; flucloxacillin; formaldehyde [PMID 23649840]; hydrogen peroxide [PMID 20044591]; ivermectin [PMID 32959892]; methyl methanesulfonate [PMID 23649840]; methylmercury chloride [PMID 23179753]; naphthoquinone [PMID 23811387]; ochratoxin A [PMID 26861962]; ozone [PMID 32699268]; paracetamol [PMID 25704631]; perfluorononanoic acid [PMID 32588087]; perfluorooctane-1-sulfonic acid [PMID 21723365, 32588087, 36864359]; perfluorooctanoic acid [PMID 20452409, 21723365, 26879310, 27153767, 32588087, 34958885]; phenobarbital [PMID 19159669]; quercetin [PMID 19207037]; ribonucleotide; sodium arsenite [PMID 34032870]; sulforaphane [PMID 31838189]; sunitinib [PMID 31533062]; temozolomide [PMID 31758290].
CPS1 is affected by thimerosal [PMID 27188386]; valproic acid [PMID 17963808, 23179753, 25979313, 27188386, 29501571]; volatile organic compound [PMID 32699268]; vorinostat [PMID 27188386]; zinc dichloride [PMID 16870260].
CPS1 is in a complex with G3BP1; RORA.